spermidine synthase / saccharopine dehydrogenase (NADP+, L-glutamate-forming)
KEGG ortholog K24034
Symbol: SPE3-LYS9
EC: 2.5.1.16, 1.5.1.10

Reactions catalysed:
  S-Adenosylmethioninamine + Putrescine <=> 5'-Methylthioadenosine + Spermidine (R01920)
  N6-(L-1,3-Dicarboxypropyl)-L-lysine + NADP+ + H2O <=> L-Glutamate + L-2-Aminoadipate 6-semialdehyde + NADPH + H+ (R02315)
  S-Adenosylmethioninamine + Cadaverine <=> 5'-Methylthioadenosine + Aminopropylcadaverine (R08359)

Pathways:
  Cysteine and methionine metabolism (map00270)
  Lysine biosynthesis (map00300)
  Lysine degradation (map00310)
  Arginine and proline metabolism (map00330)
  Glutathione metabolism (map00480)
  Metabolic pathways (map01100)
  Biosynthesis of secondary metabolites (map01110)
  Biosynthesis of amino acids (map01230)

Modules:
  Lysine biosynthesis, AAA pathway, 2-oxoglutarate => 2-aminoadipate => lysine (M00030)

Functional classification:
  Enzymes > 1. Oxidoreductases > 1.5  Acting on the CH-NH group of donors > 1.5.1  With NAD+ or NADP+ as acceptor > 1.5.1.10  saccharopine dehydrogenase (NADP+, L-glutamate-forming)
  Enzymes > 2. Transferases > 2.5  Transferring alkyl or aryl groups, other than methyl groups > 2.5.1  Transferring alkyl or aryl groups, other than methyl groups (only sub-subclass identified to date) > 2.5.1.16  spermidine synthase

Cross-references:
  COG: COG0421 COG1748
  GO: 0004766 0004755

References:
  Kingsbury JM et al. Novel chimeric spermidine synthase-saccharopine dehydrogenase gene (SPE3-LYS9) in the human pathogen Cryptococcus neoformans. Eukaryot Cell 3:752-63 (2004) doi:10.1128/EC.3.3.752-763.2004
